dehydrogenase/reductase SDR family member 7
KEGG ortholog K11165
Symbol: DHRS7
EC: 1.1.-.-

[Functional classification]
KEGG Orthology (KO) > Not Included in Pathway or Brite > Unclassified: metabolism > Enzymes with EC numbers

[Genes in model organisms]
Homo sapiens (human): DHRS7
Mus musculus (house mouse): Dhrs7l, Dhrs7
Drosophila melanogaster (fruit fly): CG31937
Arabidopsis thaliana (thale cress): AT3G03330, AT3G03350
Rattus norvegicus (rat): Dhrs7l1, Dhrs7
Danio rerio (zebrafish): dhrs7
Oryza sativa japonica (Japanese rice): 4350245

[References]
Zemanova L et al. The identification of new substrates of human DHRS7 by molecular modeling and in vitro testing. Int J Biol Macromol 105:171-182 (2017) doi:10.1016/j.ijbiomac.2017.07.012
